Pathway: acetyl-CoA biosynthesis
Organism: Mycolicibacterium vanbaalenii (strain DSM 7251 / JCM 13017 / BCRC 16820 / KCTC 9966 / NRRL B-24157 / PYR-1) (Mycobacterium vanbaalenii)

Class: Metabolic intermediate biosynthesis

Sub-pathway: acetyl-CoA from acetate
Step 1 of 2: Acetate kinase, gene ackA (Mvan_0701), UniProt A1T2Y9, EC 2.7.2.1
  acetate + ATP = acetyl phosphate + ADP [RHEA:11352]
  Cofactors: Mg(2+), Mn(2+)
  Location: Cytoplasm
  Function: Catalyzes the formation of acetyl phosphate from acetate and ATP. Can also catalyze the reverse reaction.
  Evidence for the pathway: by sequence model
